Data on one enzyme class from the literature (BRENDA) (part 7 of 9)
Natural substrates and products in Mus musculus: ATP + hormone-sensitive lipase -> ADP + phosphorylated hormone-sensitive lipase (HSL is a key enzyme in controlling lipolysis in adipocytes, phosphorylation at Ser565 by AMPK reduces its translocation toward lipid droplets) [Daval 2005]; mechanism of lipolytic enzyme activity modulation, regulation, overview [Daval 2005]; AMPK and calcineurin, a calcium-regulated serine/threonine protein phosphatase, regulate skeletal muscle metabolic gene expression programs in response to changes in the energy status and levels of neuronic input, respectively. AMPK activates metabolic genes, mitochondrial biogenesis, glucose uptake, lipid oxidation, and insulin sesitivity, but blocks protein synthesis, pathway and regulation, overview [Long 2008]; ATP + histone H1B -> ADP + phospho-histone H1B [Short 2008]; ATP + p27 -> ADP + phospho-p27 (loss of tuberin is associated with increased AMPK activity and altered p27 function leading to increased Cdk2 activity and resistance of the cells against apoptosis. Mislocation of p27 occurs in tuberin-deficient cells, possessing no functional gene tsc2, and can induced directly by activating AMPK physiologically via glucose deprivation or genetically via a constitutively active AMPK, overview) [Short 2008]; AMP-activated protein kinase acts as an energy sensor able to adapt cellular metabolism in response to nutritional environmental variations, and it regulates lymphocyte responses to metabolic stress but is largely dispensable for immune cell development and function, overview [Mayer 2008]; AMPK regulates the energy balance both at the cellular and whole body level, disorders of it are obesity, type 2 diabetes and the metabolic syndrome, overview. Activating mutations in AMPK can cause heart disease. AMPK is regulated by the AMP/ATP ratio and upstream kinases, e.g. CaMKKbeta and LBK1, overview. AMPK activation inhibits activation of the mammalian target-of-rapamycin pathway by the insulin/insulin-like growth factor-1 pathway, probably via phosphorylation of TSC2, an upstream regulator of mTOR [Hardie 2008]; ATP + ATF1 -> ADP + phospho-ATF1 (important reaction in enhancement of transcriptional activity) [Thomson 2008]; ATP + ATF2 -> ADP + phospho-ATF2 [Thomson 2008]; ATP + CREB -> ADP + phospho-CREB (important reaction in enhancement of transcriptional activity) [Thomson 2008]; ATP + CREB1 -> ADP + phospho-CREB1 (AMPK competes with protein kinase A for the Ser119 phosphorylation site) [Thomson 2008]
Natural substrates and products in Mus musculus: ATP + CREBL2 -> ADP + phospho-CREBL2 [Thomson 2008]; ATP + CREM -> ADP + phospho-CREM (important reaction in enhancement of transcriptional activity) [Thomson 2008]; AMPK is a regulator of gene transcription increasing mitochondrial proteins of oxidative metabolsim as well as hexokinase expression in muscles [Thomson 2008]; ATP + [O-GlcNAc transferase] -> ADP + [O-GlcNAc transferase] phosphate (AMP-activated protein kinase activates O-glucosaminyl-acylation of neuronal proteins, e.g. neurofilament H, during glucose deprivation involving activation of O-GlcNAc transferase, OGT, and induces OGT protein expression in Neuro-2a neuroblastoma cells, mechanism, overview) [Cheung 2008]; AMPK is an important energy-sensing protein in skeletal muscle, it inhibits mTOR signaling thereby inhibiting protein synthesis initiation via S6K1 and 4E-BP1, regulation system, overview [eshmukh 2008]; ATP + JAK1 -> ADP + phosphorylated JAK1 (phosphorylation at Ser515 and Ser518) [Noor 2020]
Substrates and products in Mus musculus: ATP + HMRSAMSGLHLVKRR -> ADP + ? [Fryer 2002]; ATP + hormone-sensitive lipase -> ADP + phosphorylated hormone-sensitive lipase [Daval 2005]; ATP + p27 -> ADP + phospho-p27 (AMPK phosphorylates p27 function at least at three sites, Thr172, Thr170, and Ser83, Thr170 is localized near the nuclear localization signal sequence and its phosphorylation is responsible for p27 translocation to the cytoplasm) [Short 2008]; ATP + ATF1 -> ADP + phospho-ATF1 (phosphorylation at Ser63 and Ser267, recombinant AMPK composed by subunits alpha2beta2gamma2) [Thomson 2008]; ATP + ATF2 -> ADP + phospho-ATF2 (recombinant AMPK composed by subunits alpha2beta2gamma2) [Thomson 2008]; ATP + CREB -> ADP + phospho-CREB (phosphorylation at Ser98 and Ser133, recombinant AMPK composed by subunits alpha2beta2gamma2) [Thomson 2008]; ATP + CREB1 -> ADP + phospho-CREB1 (phosphorylation at Ser119, recombinant AMPK composed by subunits alpha2beta2gamma2) [Thomson 2008]; ATP + CREBL2 -> ADP + phospho-CREBL2 (recombinant AMPK composed by subunits alpha2beta2gamma2) [Thomson 2008]; ATP + CREM -> ADP + phospho-CREM (phosphorylation at Ser71 and Ser192, recombinant AMPK composed by subunits alpha2beta2gamma2) [Thomson 2008]; AMP-activated protein kinase phosphorylates transcription factors of the CREB family [Thomson 2008]; ATP + [O-GlcNAc transferase] -> ADP + [O-GlcNAc transferase] phosphate (activation) [Cheung 2008]; ATP + acetyl-CoA carboxylase -> ADP + phosphorylated acetyl-CoA carboxylase [Gao 2008, Choi 2008]; ATP + acetyl-CoA carboxylase -> ADP + [acetyl-CoA carboxylase]phosphate [Quinn 2010, Chan 2008, Kola 2008]; ATP + actin -> ADP + [actin]phosphate [Spasic 2009]; ATP + ATPase -> ADP + [ATPase]phosphate [Spasic 2009]; ATP + beta-synuclein -> ADP + [beta-synuclein]phosphate [Spasic 2009]; ATP + bis(5'-nucleosyl)-tetraphosphatase -> ADP + [bis(5'-nucleosyl)-tetraphosphatase]phosphate [Spasic 2009]; ATP + citrate synthase -> ADP + [citrate synthase]phosphate [Spasic 2009]; ATP + collapsing response mediator protein-2 -> ADP + [collapsing response mediator protein-2]phosphate [Spasic 2009]; ATP + dihydropyrimidinase-like 2 -> ADP + [dihydropyrimidinase-like 2]phosphate [Spasic 2009]; ATP + dynein intermediate chain 2 -> ADP + [dynein intermediate chain 2]phosphate [Spasic 2009]; ATP + elongation factor Ts -> ADP + [elongation factor Ts]phosphate [Spasic 2009]; ATP + elongation factor Tu -> ADP + [elongation factor Tu]phosphate [Spasic 2009]; ATP + far upstream element binding protein 1 -> ADP + [far upstream element binding protein 1]phosphate [Spasic 2009]
Substrates and products in Mus musculus: ATP + fascin homologue 1 -> ADP + [fascin homologue 1]phosphate [Spasic 2009]; ATP + glial fibrillary acidic protein -> ADP + [glial fibrillary acidic protein]phosphate [Spasic 2009]; ATP + glutamate dehydrogenase 1 -> ADP + [glutamate dehydrogenase 1]phosphate [Spasic 2009]; ATP + glutamine synthetase -> ADP + [glutamine synthetase]phosphate [Spasic 2009]; ATP + glyceraldehyde-3-phosphate dehydrogenase -> ADP + [glyceraldehyde-3-phosphate dehydrogenase]phosphate [Spasic 2009]; ATP + heat shock protein 8 -> ADP + [heat shock protein 8]phosphate [Spasic 2009]; ATP + heterogeneous nuclear ribonucleoproteins A2/B1 -> ADP + [heterogeneous nuclear ribonucleoproteins A2/B1]phosphate [Spasic 2009]; ATP + neurofilament triplet L protein -> ADP + [neurofilament triplet L protein]phosphate [Spasic 2009]; ATP + Ngg1 interacting factor 3-like 1 -> ADP + [Ngg1 interacting factor 3-like 1]phosphate [Spasic 2009]; ATP + NmrA-like family domain containing 1 -> ADP + [NmrA-like family domain containing 1]phosphate [Spasic 2009]; ATP + nucleolin -> ADP + [nucleolin]phosphate [Spasic 2009]; ATP + protein kinase C and casein kinase substrate in neurons protein 1 -> ADP + [protein kinase C and casein kinase substrate in neurons protein 1]phosphate [Spasic 2009]; ATP + synapsin-1 -> ADP + [synapsin-1]phosphate [Spasic 2009]; ATP + telomerase-binding protein p23 -> ADP + [telomerase-binding protein p23]phosphate [Spasic 2009]; ATP + tripeptidyl-peptidase 2 -> ADP + [tripeptidyl-peptidase 2]phosphate [Spasic 2009]; ATP + tubulin -> ADP + [tubulin]phosphate [Spasic 2009]
Cofactors in Mus musculus: ATP [Daval 2005, Long 2008, Short 2008, Mayer 2008, Hardie 2008, Thomson 2008, Cheung 2008]
Metals and ions in Mus musculus: Mg2+ [Long 2008, Short 2008, Mayer 2008, Hardie 2008, Thomson 2008, Cheung 2008, Zou 2008]; Ca2+ (AMPK activation by phosphorylation through the Ca2+-calmodulin dependent protein kinase kinase, CaMKK) [Mayer 2008]; Mn2+ [Zou 2008]
Activators (+) in Mus musculus: 5-amino-4-imidazolecarboxamide ribotide [Fryer 2002]; AMP [Long 2008, Mayer 2008, Thomson 2008, Cheung 2008, eshmukh 2008]; AMP (involved in AMPK phosphorylation) [Short 2008]; Calmodulin (AMPK activation by phosphorylation through the Ca2+-calmodulin dependent protein kinase kinase, CaMKK) [Mayer 2008]; T cell receptor stimulation activates AMPK due to energy needs in case of cell division having regulatory function, overview. AMPK activation by phosphorylation through the Ca2+-calmodulin dependent protein kinase kinase, CaMKK [Mayer 2008]; 5'-AMP (up to 10fold activation, AMP also promotes net phosphorylation at a critical threonine residue Thr172 within the kinase domain that can generate a further 100fold activation, the combined effect being 1000fold) [Hardie 2008]; leptin (the classical adipokine, released from adipocytes, stimulates the alpha2 isoform of AMPK and hence fatty acid oxidation in skeletal muscle) [Hardie 2008]; metformin [Hardie 2008, Cheung 2008]; activating phosphorylation of AMPK at Thr172 of the alpha-subunit, e.g. by CaMKKbeta or LBK1, inhibiting dephosphorylation by phosphatase PP2C [Hardie 2008]; thiazolidinediones [Hardie 2008]; 5-aminoimidazole-4-carboxamide-1-beta-D-ribofuranoside (i.e. AICAR, activates AMPK activity with substrate CREB about 3fold, and AMPK signaling in muscles but not in LBK1-KO mice, overview) [Thomson 2008]; phosphorylation of AMPK at Thr172 of the alpha-subunit activates the enzyme [Cheung 2008]; 5-aminoimidazole-4-carboxamide-1-beta-D-ribonucleoside (i.e. AICAR) [eshmukh 2008]; phosphorylation at Thr172 activates the enzyme, the phosphorylation is activated by 5-aminoimidazole-4-carboxamide-1-beta-D-ribonucleoside [eshmukh 2008]; 5-aminoimidazole-4-carboxamide riboside (AICAR) [Hegarty 2009]; A-769662 (small molecule direct activator of AMPK, treatment of ob/ob mice for 5 days decreases plasma glucose and triglyceride concentrations, lowers hepatic triglyceride content and reduces expression of gluconeogenesis genes in the liver) [Hegarty 2009]; adiponectin (activation of AMPK, which is mediated via cell surface receptor AdipoR1) [Hegarty 2009]; ADP does not directly control AMPK activity but can do so indirectly through the adenylate kinase equilibrium with AMP and ATP [Oakhill 2009]; 5-aminoimidazole-4-carboxamide riboside (AICAR, stimulates site 2 phosphorylation) [McBride 2009]; overexpression of GDE in cells causes increased phosphorylation of the AMPK alpha subunit at Thr-172 and its consequent activation [McBride 2009]
Activators (+) in Mus musculus: BLX-1002 (has no affinity to peroxisome proliferator-activated receptors (PPAR), stimulation of beta-cells with BLX-1002 induces activation of AMPK at high glucose. BLX-1002 selectively potentiates insulin secretion induced by high glucose in normal and diabetic islets in a PI3K-dependent manner. This effect is associated with an increased cytoplasmic free Ca2+ concentration mediated through Ca2+ mobilization, and an enhanced activation of AMPK) [Zhang 2009a]; BLX-1015 (0.01 mM significantly enhances AMPK phosphorylation, to an extent similar to that of BLX-1002. Potentiates pioglitazone-, but not fenofibrate-induced insulin secretion) [Zhang 2009a]; metformin (stimulates AMPK, does not induce any significant change in glucose-stimulated insulin secretion) [Zhang 2009a]; 1-Methyl-4-phenyl-1,2,3,6-tetrahydropyridine (activates AMPK, phosphorylation of AMPK-Thr172 is increased 2.8fold in the degenerated midbrain by 1-methyl-4-phenyl-1,2,3,6-tetrahydropyridine-intoxication. AMPK activation is stimulated in the substantia nigra of 1-methyl-4-phenyl-1,2,3,6-tetrahydropyridine-intoxicated mice) [Choi 2010]; metformin (improves cardiac structure and function, which is associated with increases in AMPK and endothelial nitric oxide synthase phosphorylation, as well as increased peroxisome proliferator-activated receptor-gamma coactivator (PGC)-1alpha expression in cardiac myocytes. Cardioprotective effects of metformin are ablated in mice lacking functional AMPK or nitric oxide synthase) [Gundewar 2009]; 5-aminoimidazole-4-carboxamide-1-beta-D-ribofuranoside (AICAR, activating phosphorylation of alphaAMPK T172 in response to AICAR increases normally in muscle from obese mice fed a high-fat diet) [Beck Jorgensen 2009]; in skeletal muscle of Uchl3-/- mice fed a normal chow diet, phosphorylated AMPK is significantly up-regulated, which indicates an increased activation of AMPK, in any feeding state. No AMPK activation in other major metabolic tissues, such as liver and white adipose tissue. Embryonic fibroblasts derived from Uchl3-/- mice also show increased activation of AMPK, indicating that UCH-L3 is involved in a cell-autonomous down-regulation of AMPK [Setsuie 2009]; 5-aminoimidazole-4-carboxamide-1-beta-D-ribofuranoside (activates AMPK in BMMs and RAW264.7 cells. While 5-aminoimidazole-4-carboxamide-1-beta-D-ribofuranoside greatly stimulates osteoclast formation, it acts through an AMPK-independent mechanism) [Quinn 2010]; (23E)-cucurbita-5,23,25-triene-3beta,7beta-diol (CH10, triterpene from the stem of bitter melon Momordica charantia, leads to the activation of AMPK in cells, overcomes insulin resistance) [Cheng 2008]
Activators (+) in Mus musculus: 3beta,25-dihydroxy-7beta-methoxycucurbita-5,23(E)-diene (CH63, triterpene from the stem of bitter melon Momordica charantia, leads to the activation of AMPK in cells, overcomes insulin resistance) [Cheng 2008]; 3beta,7beta,25-trihydroxycucurbita-5,23(E)-dien-19-al (CH93, triterpene from the stem of bitter melon Momordica charantia, leads to the activation of AMPK in cells, overcomes insulin resistance) [Cheng 2008]; methanol extracts from the fruit, seed, or stem of bitter melon Momordica charantia all contain components efficacious in improving glucose uptake of insulin-resistant cells involving activation of AMPK [Cheng 2008]; (+)-simvastatin (in vivo administration of statin increases 3-nitrotyrosine and the phosphorylation of AMPK and acetyl-CoA carboxylase in wild-type mice but not in mice deficient in endothelial nitric-oxide synthase. PKC-zeta-dependent AMPK activation. In vivo transfection of PKC-zeta-specific small interfering RNA in mice significantly attenuates statin-enhanced phosphorylation of AMPK-Thr172, acetyl-CoA carboxylase-Ser79, and LKB1-Ser428) [Choi 2008]; metformin (significantly increases AMPK activity in the aortas and hearts of wild-type mice but not those of eNOS-/-, although eNOS-/- mice express AMPK) [Choi 2008]; ONOO- dependent activation of AMPK [Choi 2008]; resveratrol (increases the phosphorylation status of AMPK in wild-type MEFs. Effect of resveratrol on AMPK is mediated via LKB1) [Chan 2008]; 5-aminoimidazole-4-carboxamide riboside (AICAR is able to reverse both the inhibitory effect on pAMPK and the C75-induced anorexia) [Kola 2008]; fasting results in activation of AMPK [Kola 2008]; MT-II (melanocortin 4 receptor agonist, significantly augments AMPK and acetyl-CoA carboxylase phosphorylation, MT-II is a potent AMPK activator in muscle, even in mice on a high fat diet) [Kola 2008]; mice subjected to moderate diet restriction (60% of the requirement) are characterized by AMPK activation. Drastic diet restriction (40% of the requirement) leads to further elevation in AMPK activity [Spasic 2009]; NO (contributes to activation of AMPK in stroke) [Spasic 2009]; 5-aminoimidazole-4-carboxamide-1-beta-D-riboside (AICAR, activates AMPK, whereby significantly reduces secretagogue-induced acid secretion) [Sidani 2009]; A-769662 (a selective pharmacological activator of AMPK. A-769662 promotes AMPK-dependent macrophage anti-inflammatory M2 polarisation and inhibits NLRP3 gene expression, activation of caspase-1 and IL-1beta) [Wang 2016]
Activators (+) in Mus musculus: Colchicine (at low concentration (10 nM) promotes phosphorylation of AMPKalpha and macrophage M2 polarisation and reduces activation of caspase-1 and release of IL-1beta and CXCL1 by monosodium urate crystals in BMDMs in vitro. Activation of AMPK is induced by certain drugs already in the clinic for arthritis and other diseases (e.g. methotrexate, high-dose aspirin, metformin) and by other agents, including the selective and direct activator A-769661) [Wang 2016]; phosphorylation on Thr172 and activation of AMPKalpha subunit [Wang 2016]; (5S)-3-[(13S)-13-hydroxy-14-(2-{[(2S)-2-hydroxydodecyl]oxy}ethoxy)tetradecyl]-5-methylfuran-2(5H)-one (i.e. AA005) [Noor 2020]; 5beta,19-epoxy-25-methoxy-cucurbita-6,23-diene-3beta,19-diol [Noor 2020]; A-769662 [Noor 2020]; AICAR [Noor 2020]; astragalus polysaccharide extract [Noor 2020]; Baicalin [Noor 2020]; Berberine [Noor 2020]; black ginseng ethanol extract [Noor 2020]; capsaicin [Noor 2020]; CTRP1 [Noor 2020]; cucurbitacin E [Noor 2020]; cyclocaric acid B [Noor 2020]; cyclocarioside H [Noor 2020]; dihydromyricetin [Noor 2020]; epigallocatechin 3-gallate [Noor 2020]; ETC-1002 [Noor 2020]; ginsenoside Rb2 [Noor 2020]; glabridin [Noor 2020]; imiquimod [Noor 2020]; liraglutide [Noor 2020]; mangiferin [Noor 2020]; naringin [Noor 2020]; oleuropein [Noor 2020]; pterostilbene [Noor 2020]; quercetin [Noor 2020]; resveratrol [Noor 2020]; thalidezine [Noor 2020]; TSC2-pS1387 [Noor 2020]; yuja peel ethanol extract [Noor 2020]
Inhibitors (-) in Mus musculus: calcineurin blocks AMPKgamma3 subunit expression [Long 2008]; compound C (i.e. dorsomorphin or 6-[4-(2-piperidin-1-yl-ethoxy)-phenyl]-3-pyridin-4-yl-pyrrazolo[1,5-a]-pyrimidine, a specific inhibitor of AMPK) [Short 2008, Thomson 2008]; no inhibition by LY294002 and PD98059 [Short 2008]; activating phosphorylation of AMPK at Thr172 of the alpha-subunit, e.g. by CaMKKbeta or LBK1, inhibiting dephosphorylation by phosphatase PP2C [Hardie 2008]; contraction in skeletal muscle in adenylate kinase null mice reduces AMPK activation due to lack of conversion of ADP to AMP [Oakhill 2009]; 6-[4-(2-piperidin-1-yl-ethoxy)-phenyl]-3-pyridin-4-yl-pyrrazolo[1,5-a]-pyrimidine (compound C, at a concentration of 0.02 mM, suppresses the glucose-stimulated rise in cytoplasmic free Ca2+ concentration by 75%, and the cytoplasmic free Ca2+ concentration response to BLX-1002 is also significantly suppressed) [Zhang 2009a]; glucose (AMPK activity is inhibited by high glucose) [Zhang 2009a]; 6-[4-(2-piperidin-1-yl-ethoxy)-phenyl]-3-pyridin-4-yl-pyrrazolo[1,5-a]-pyrimidine (inhibits AMPK in a dose dependent manner. Suppresses AMPK activity during the early phase of adipogenic differentiation, which indicates that suppressed activation of AMPK may inhibit the mitotic clonal expansion process of preadipocytes. Levels of phosphorylated AMPKalpha and total AMPKalpha are not affected by 6-[4-(2-piperidin-1-yl-ethoxy)-phenyl]-3-pyridin-4-yl-pyrrazolo[1,5-a]-pyrimidine) [Gao 2008]; AMPK phosphorylation is significantly reduced in ob/ob mouse hearts compared with lean, wild-type controls and the reduction in active phosphorylated AMPKalpha is associated with an increase in protein phosphatase 2C (PP2C) [Zou 2008]; UCH-L3 is involved in a cell-autonomous down-regulation of AMPK activity [Setsuie 2009]; A134974 (at 1 nM ablates the stimulatory action of 5-aminoimidazole-4-carboxamide-1-beta-D-ribofuranoside with no effects on osteoclast formation in the absence of 5-aminoimidazole-4-carboxamide-1-beta-D-ribofuranoside) [Quinn 2010]; osteoclasts and macrophages generated from AMPK beta1-/- mice display no detectable AMPK activity [Quinn 2010]; C75 (rapidly reduces the level of the phosphorylated AMPKalpha subunit in the hypothalamus. Also reduces pAMPK levels in fasted mice that have elevated hypothalamic pAMPK) [Kola 2008]; re-feeding after fasting inhibits AMPK activity in multiple hypothalamic regions. Diet-induced obesity mice have suppressed AMPK activity in the paraventricular nucleus of the hypothalamus, AMPK is suppressed to the level in leptin-treated chow-fed mice, and there is no further effect of leptin. In mice, diet-induced obesity alters the effect of leptin on AMPK activity not only in the hypothalamus, but also in the skeletal muscle. Adiponectin-deficient mice show decreased AMPK phosphorylation in the arcuate nucleus. In leptin-over-expressing transgenic mice on a high fat diet, muscle AMPK phosphorylation and acetyl-CoA carboxylase phosphorylation are reduced compared with standard diet leptin-over-expressing transgenic mice and are comparable to high fat diet-non-transgenic mice. Leptin i.c.v., in addition to transgenic hyperleptinaemia, is not able to restore the impaired AMPK signalling because of the induced generalised leptin resistance [Kola 2008]
Inhibitors (-) in Mus musculus: in neurodegeneration model in which apoptotic neurodegeneration of neonatal mouse brains is induced by ethanol, AMPK activity is attenuated [Spasic 2009]; 6-[4-(2-piperidin-1-yl-ethoxy)-phenyl]-3-pyridin-4-yl-pyrrazolo[1,5-a]-pyrimidine (compound C, inhibits AMPK, whereby restores acid secretion) [Sidani 2009]; ATP (inhibits AMPK, whereby restores acid secretion) [Sidani 2009]
IC50 in Mus musculus: 0.048 mM for A134974 [Quinn 2010]
Function in Mus musculus: malfunction (mice lacking either the alpha1 or alpha2 AMPK catalytic subunits demonstrate that AMPK is required for the effect of AICAR on glucose uptake. Transgenic mice expressing an inactive form of AMPK alpha2 subunit specifically in skeletal muscle develop impaired whole-body glucose tolerance and iInsulin resistance in skeletal muscle, particularly when fed a high-fat diet) [Hegarty 2009]; malfunction (in the liver from beta1 knockout mice the gamma1 subunit is present but alpha1 and alpha2 are degraded) [Oakhill 2009]; metabolism (is a key regulator of cellular and whole-body energy homeostasis that co-ordinates metabolic pathways in order to balance nutrient supply with energy demand) [Oakhill 2009]; physiological function (AMPK is responsible for phosphorylation of site 2 in vivo. Both basal and 5-aminoimidazole-4-carboxamide riboside (AICAR)-stimulated site 2 phosphorylation is greatly reduced in muscles of AMPK-alpha2 knockout mice) [McBride 2009]; physiological function (activation of AMPK may prevent neuronal cell death and play a role as a survival factor in Parkinson's disease) [Choi 2010]; physiological function (AMPK activation induces vasodilatation and blood flow regulation in wild-type mice and this effect is abolished in AMPKalpha1 knockout mice. Chronic activation of AMPK in vivo attenuates ROS-mediated c-Jun N-terminal kinase activation and endothelial dysfunction in response to angiotensin II, which is abrogated in mice lacking the endothelial isoform of AMPKalpha1 or peroxisome proliferator gamma coactivator-1alpha, a target of AMPK that controls mitochondrial biogenesis. AMPK-deficient mice demonstrate impairment in postischemic fatty acid oxidation. In the setting of systolic pressure overload, left ventricular hypertrophy ensues and AMPKalpha2 knockout mice exhibit significantly increased overload-induced ventricular hypertrophy and decreased left ventricular ejection fraction. Isolated hearts of AMPK-deleted mice show increased apoptosis and dysfunction after ischemia/reperfusion. Role of AMPK in regulation of apoptosis that is an important mechanism of heart failure) [Li 2010]; physiological function (transgenic littermates overexpressing an alpha2AMPK kinase-dead (KD) have reduced skeletal muscle alpha2AMPK activity (50% in gastrocnemius and more than 80% in soleus and extensor digitorum longus) and acetyl-CoA carboxylase-2 Ser228 phosphorylation (90% in gastrocnemius). Obesity in response to high-fat feeding is not associated with impaired AMPK actions, obesity-induced lipid accumulation and insulin resistance are not exacerbated in AMPK KD mice) [Beck Jorgensen 2009]
Function in Mus musculus: physiological function (AMPK activation and subsequent increases in fatty acid beta-oxidation in skeletal muscle leads to increased energy expenditure in Uchl3-/- mice) [Setsuie 2009]; malfunction (germline deletion of either AMPK beta1 or beta2 subunit isoforms results in reduced trabecular bone density and mass, but without effects on osteoclast or osteoblast numbers, as compared to wild-type littermate controls) [Quinn 2010]; physiological function (AMPK is required to maintain normal bone density, but not through bone cell differentiation, and does not mediate powerful osteolytic effects of 5-aminoimidazole-4-carboxamide-1-beta-D-ribofuranoside) [Quinn 2010]; physiological function (overexpression or ablation of the AMPK gamma3 subunit does not appear to play a critical role in defining mitochondrial content in resting skeletal muscle. Skeletal muscle mitochondrial content is unaltered in AMPK gamma3-/- mice) [Garcia-Roves 2008]; malfunction (Agouti-related peptide alpha2 AMPK-KO mice show decreased body weight even though there are no changes in food intake or energy expenditure and, the difference in body weight is lost when the animals are fed a high fat diet. Pro-opiomelanocortin alpha2 AMPK-KO animals show increased body weight and adiposity, which is further enhanced by a high fat diet) [Kola 2008]; malfunction (mice deficient in AMPKalpha-2 have smaller infarct volumes after middle cerebral artery occlusion, whereas AMPKalpha-1 deficiency has no effect compared to wild-type) [Spasic 2009]; metabolism (is a metabolic energy regulator that can switch acid secretion off as cellular ATP levels fall. Secretagogue-induced acid secretion can be significantly reduced with AMPK activation and restored with its deactivation) [Sidani 2009]; malfunction (knockout of AMPKalpha1 enhances, and, conversely, activator A-769662 inhibits monosodium urate crystal-induced inflammatory responses including IL-1beta and CXCL1 release in vitro and in vivo) [Wang 2016]; physiological function (AMP-activated protein kinase (AMPK) is metabolic biosensor with anti-inflammatory activities. Gout is commonly associated with excesses in soluble urate and in nutrition, both of which suppress tissue AMPK activity. Gout is driven by macrophage-mediated inflammation transduced partly by NLRP3 inflammasome activation and interleukin-1beta release. AMP-activated protein kinase suppresses urate crystal-induced inflammation and transduces colchicine effects in macrophages. Activated AMPK is anti-inflammatory partly through inhibition of NF-kappaB) [Wang 2016]
Function in Mus musculus: metabolism (blood glucose might be controlled by enzyme activation) [Noor 2020]; physiological function (once activated, the enzyme suppresses the necessary enzymes involved in ATP-consuming anabolic pathways and enhances cellular ATP supply. Enzyme activation can facilitate bacterial eradication in sepsis and related inflammatory conditions associated with the inhibition of neutrophil activation and chemotaxis. The enzyme also inhibits nuclear factor-kappaB signaling and inflammation) [Noor 2020]
Expression in Mus musculus: down-regulated (loss of AMPK beta-subunit expression in beta1-/- and beta2-/- mice, leading to a low-bone-mass phenotype) [Quinn 2010]
Localisation in Mus musculus: nucleus [Short 2008]; cytoplasm (AMPKalpha-1 is the primarily cytoplasmic isoform) [Spasic 2009]; nucleus (AMPKalpha-2 is the predominantly neuronal nuclear isoform) [Spasic 2009]
Source tissue in Mus musculus: skeletal muscle [Fryer 2002, Long 2008, Hegarty 2009, Oakhill 2009, Beck Jorgensen 2009, Setsuie 2009]; 3T3-L1 cell [Daval 2005, Gao 2008, Zou 2008]; adipocyte (primary) [Daval 2005]; brain [Long 2008, Cheung 2008, Spasic 2009]; neuron [Long 2008, Cheung 2008]; liver [Mayer 2008, Thomson 2008, Hegarty 2009, Oakhill 2009]; lymphocyte (selective expression of the AMPKalpha1 catalytic subunit in lymphoid cells) [Mayer 2008]; splenocyte [Mayer 2008]; thymus [Mayer 2008]; adipocyte [Hardie 2008, Noor 2020]; heart [Hardie 2008, Zou 2008, Li 2010, Choi 2008]; heart (muscle) [Thomson 2008]; skeletal muscle (gastrocnemius, tibialis anterior, heart, and epitrochlearis muscle) [Thomson 2008]; Neuro-2a cell [Cheung 2008]; neuroblastoma cell [Cheung 2008]; skeletal muscle (extensor digitorum longus muscle) [eshmukh 2008]; hepatocyte [Hegarty 2009, Noor 2020]; muscle [McBride 2009]; pancreatic beta cell [Zhang 2009a]; pancreatic islet [Zhang 2009a]; midbrain [Choi 2010]; substantia nigra [Choi 2010]; preadipocyte [Gao 2008, Zou 2008]; cardiac myocyte [Gundewar 2009]; extensor digitorum longus [Beck Jorgensen 2009]; gastrocnemius [Beck Jorgensen 2009]; soleus [Beck Jorgensen 2009]; embryonic fibroblast [Setsuie 2009]; bone [Quinn 2010]; present in BMM cells. Osteoclasts and macrophages lack AMPK beta2 subunit expression [Quinn 2010]; osteoblast [Quinn 2010]; RAW-264.7 cell [Quinn 2010]; C2C12 cell [Cheng 2008]; FL83B cell [Cheng 2008]; aorta [Choi 2008]; MEF cell (mouse embryonic fibroblasts) [Chan 2008]; gastrocnemius muscle [Garcia-Roves 2008]; skeletal muscle (AMPK gamma3 subunit is specific) [Garcia-Roves 2008]; brain (AMPK is widely expressed throughout the brain, including several areas controlling food intake and neuroendocrine function) [Kola 2008]; hindbrain [Kola 2008]; hypothalamus [Kola 2008]; arcuate nucleus [Kola 2008]; neuron (mainly neuronal distribution of the various AMPK isoforms) [Kola 2008]; paraventricular nucleus [Kola 2008]; neuron (in neurons throughout the developing and adult brain) [Spasic 2009]; gastric gland [Sidani 2009]; gastric mucosa [Sidani 2009]; parietal cell [Sidani 2009]; bone marrow [Wang 2016]; macrophage (bone marrow-derived) [Wang 2016]; carcinoma cell [Noor 2020]; cardiac muscle fiber [Noor 2020]; endothelial cell [Noor 2020]; glioma cell [Noor 2020]; macrophage [Noor 2020]; microglia [Noor 2020]; smooth muscle cell [Noor 2020]

Enzyme: EC 2.7.11.31: [hydroxymethylglutaryl-CoA reductase (NADPH)] kinase.
Protein in Mus musculus: mouse, H-2K cells [Fryer 2002]; studied in [Daval 2005, Long 2008, Short 2008, Hardie 2008, Cheung 2008, eshmukh 2008, Hegarty 2009, Oakhill 2009, McBride 2009, Zhang 2009a, Gao 2008, Zou 2008, Li 2010, Setsuie 2009, Cheng 2008, Chan 2008, Garcia-Roves 2008, Kola 2008, Spasic 2009, Sidani 2009, Noor 2020]; wild-type C57BL/6 mice [Mayer 2008]; wild-type Wistar and LBK1-KO mice [Thomson 2008]; male C57BL/6 mice [Choi 2010]; C57BL/6J mice [Gundewar 2009, Quinn 2010, Choi 2008]; male C57/BL6 mice [Beck Jorgensen 2009]; Prkaa1 (Q5EG47) [Wang 2016]

References:
[Fryer 2002] Fryer, L.G.; Foufelle, F.; Barnes, K.; Baldwin, S.A.; Woods, A.; Carling, D. Characterization of the role of the AMP-activated protein kinase in the stimulation of glucose transport in skeletal muscle cells (2002), Biochem. J., 363, 167-174.
[Daval 2005] Daval, M.; Diot-Dupuy F.; Bazin, R.; Hainault, I.; Viollet, B.; Vaulont, S.; Hajduch, E.; Ferr้, P.; Foufelle, F. Anti-lipolytic action of AMP-activated protein kinase in rodent adipocytes (2005), J. Biol. Chem., 280, 25250-25257.
[Long 2008] Long, Y.C.; Zierath, J.R. Influence of AMP-activated protein kinase and calcineurin on metabolic networks in skeletal muscle (2008), Am. J. Physiol. Endocrinol. Metab., 295, E545-E552.
[Short 2008] Short, J.D.; Houston, K.D.; Dere, R.; Cai, S.L.; Kim, J.; Johnson, C.L.; Broaddus, R.R.; Shen, J.; Miyamoto, S.; Tamanoi, F.; Kwiatkowski, D.; Mills, G.B.; Walker, C.L. AMP-activated protein kinase signaling results in cytoplasmic sequestration of p27 (2008), Cancer Res., 68, 6496-6506.
[Mayer 2008] Mayer, A.; Denanglaire, S.; Viollet, B.; Leo, O.; Andris, F. AMP-activated protein kinase regulates lymphocyte responses to metabolic stress but is largely dispensable for immune cell development and function (2008), Eur. J. Immunol., 38, 948-956.
[Hardie 2008] Hardie, D.G. Role of AMP-activated protein kinase in the metabolic syndrome and in heart disease (2008), FEBS Lett., 582, 81-89.
[Thomson 2008] Thomson, D.M.; Herway, S.T.; Fillmore, N.; Kim, H.; Brown, J.D.; Barrow, J.R.; Winder, W.W. AMP-activated protein kinase phosphorylates transcription factors of the CREB family (2008), J. Appl. Physiol., 104, 429-438.
[Cheung 2008] Cheung, W.D.; Hart, G.W. AMP-activated protein kinase and p38 MAPK activate O-GlcNAcylation of neuronal proteins during glucose deprivation (2008), J. Biol. Chem., 283, 13009-13020.
[eshmukh 2008] eshmukh, A.S.; Treebak, J.T.; Long, Y.C.; Viollet, B.; Wojtaszewski, J.F.; Zierath, J.R. Role of adenosine 5'-monophosphate-activated protein kinase subunits in skeletal muscle mammalian target of rapamycin signaling (2008), Mol. Endocrinol., 22, 1105-1112.
[Hegarty 2009] Hegarty, B.D.; Turner, N.; Cooney, G.J.; Kraegen, E.W. Insulin resistance and fuel homeostasis: the role of AMP-activated protein kinase (2009), Acta Physiol. (Oxf.), 196, 129-145.
[Oakhill 2009] Oakhill, J.S.; Scott, J.W.; Kemp, B.E. Structure and function of AMP-activated protein kinase (2009), Acta Physiol. (Oxf.), 196, 3-14.
[McBride 2009] McBride, A.; Hardie, D.G. AMP-activated protein kinase--a sensor of glycogen as well as AMP and ATP? (2009), Acta Physiol. (Oxf.), 196, 99-113.
[Zhang 2009a] Zhang, F.; Dey, D.; Braenstroem, R.; Forsberg, L.; Lu, M.; Zhang, Q.; Sjoeholm, A. BLX-1002, a novel thiazolidinedione with no PPAR affinity, stimulates AMP-activated protein kinase activity, raises cytosolic Ca2+, and enhances glucose-stimulated insulin secretion in a PI3K-dependent manner (2009), Am. J. Physiol. Cell Physiol., 296, C346-C354.
[Choi 2010] Choi, J.S.; Park, C.; Jeong, J.W. AMP-activated protein kinase is activated in Parkinsons disease models mediated by 1-methyl-4-phenyl-1,2,3,6-tetrahydropyridine (2010), Biochem. Biophys. Res. Commun., 391, 147-151.
[Gao 2008] Gao, Y.; Zhou, Y.; Xu, A.; Wu, D. Effects of an AMP-activated protein kinase inhibitor, compound C, on adipogenic differentiation of 3T3-L1 cells (2008), Biol. Pharm. Bull., 31, 1716-1722.
[Gundewar 2009] Gundewar, S.; Calvert, J.W.; Jha, S.; Toedt-Pingel, I.; Ji, S.Y.; Nunez, D.; Ramachandran, A.; Anaya-Cisneros, M.; Tian, R.; Lefer, D.J. Activation of AMP-activated protein kinase by metformin improves left ventricular function and survival in heart failure (2009), Circ. Res., 104, 403-411.
[Zou 2008] Zou, M.H.; Wu, Y. AMP-activated protein kinase activation as a strategy for protecting vascular endothelial function (2008), Clin. Exp. Pharmacol. Physiol., 35, 535-545.
[Li 2010] Li, C.; Keaney, J.F. AMP-activated protein kinase: a stress-responsive kinase with implications for cardiovascular disease (2010), Curr. Opin. Pharmacol., 10, 111-115.
[Beck Jorgensen 2009] Beck Jorgensen, S.; ONeill, H.M.; Hewitt, K.; Kemp, B.E.; Steinberg, G.R. Reduced AMP-activated protein kinase activity in mouse skeletal muscle does not exacerbate the development of insulin resistance with obesity (2009), Diabetologia, 52, 2395-2404.
[Setsuie 2009] Setsuie, R.; Suzuki, M.; Kabuta, T.; Fujita, H.; Miura, S.; Ichihara, N.; Yamada, D.; Wang, Y.L.; Ezaki, O.; Suzuki, Y.; Wada, K. Ubiquitin C-terminal hydrolase-L3-knockout mice are resistant to diet-induced obesity and show increased activation of AMP-activated protein kinase in skeletal muscle (2009), FASEB J., 23, 4148-4157.
[Quinn 2010] Quinn, J.M.; Tam, S.; Sims, N.A.; Saleh, H.; McGregor, N.E.; Poulton, I.J.; Scott, J.W.; Gillespie, M.T.; Kemp, B.E.; van Denderen, B.J. Germline deletion of AMP-activated protein kinase beta subunits reduces bone mass without altering osteoclast differentiation or function (2010), FASEB J., 24, 275-285.
[Cheng 2008] Cheng, H.L.; Huang, H.K.; Chang, C.I.; Tsai, C.P.; Chou, C.H. A cell-based screening identifies compounds from the stem of Momordica charantia that overcome insulin resistance and activate AMP-activated protein kinase (2008), J. Agric. Food Chem., 56, 6835-6843.
[Choi 2008] Choi, H.C.; Song, P.; Xie, Z.; Wu, Y.; Xu, J.; Zhang, M.; Dong, Y.; Wang, S.; Lau, K.; Zou, M.H. Reactive nitrogen species is required for the activation of the AMP-activated protein kinase by statin in vivo (2008), J. Biol. Chem., 283, 20186-20197.
[Chan 2008] Chan, A.Y.; Dolinsky, V.W.; Soltys, C.L.; Viollet, B.; Baksh, S.; Light, P.E.; Dyck, J.R. Resveratrol inhibits cardiac hypertrophy via AMP-activated protein kinase and Akt (2008), J. Biol. Chem., 283, 24194-24201.
[Garcia-Roves 2008] Garcia-Roves, P.M.; Osler, M.E.; Holmstroem, M.H.; Zierath, J.R. Gain-of-function R225Q mutation in AMP-activated protein kinase gamma3 subunit increases mitochondrial biogenesis in glycolytic skeletal muscle (2008), J. Biol. Chem., 283, 35724-35734.
[Kola 2008] Kola, B. Role of AMP-activated protein kinase in the control of appetite (2008), J. Neuroendocrinol., 20, 942-951.
[Spasic 2009] Spasic, M.R.; Callaerts, P.; Norga, K.K. AMP-activated protein kinase (AMPK) molecular crossroad for metabolic control and survival of neurons (2009), Neuroscientist, 15, 309-316.
[Sidani 2009] Sidani, S.; Kopic, S.; Socrates, T.; Kirchhoff, P.; Foeller, M.; Murek, M.; Capasso, A.; Geibel, J.P. AMP-activated protein kinase: a physiological off switch for murine gastric acid secretion (2009), Pflugers Arch., 459, 39-46.
[Wang 2016] Wang, Y.; Viollet, B.; Terkeltaub, R.; Liu-Bryan, R. AMP-activated protein kinase suppresses urate crystal-induced inflammation and transduces colchicine effects in macrophages (2016), Ann. Rheum. Dis., 75, 286-294.
[Noor 2020] Noor, H.B.; Mou, N.A.; Salem, L.; Shimul, M.F.A.; Biswas, S.; Akther, R.; Khan, S.; Raihan, S.; Mohib, M.M.; Sagor, M.A.T. Anti-inflammatory property of AMP-activated protein kinase (2020), Antiinflamm. Antiallergy Agents Med. Chem., 19, 2-41 .